Citric Acid Cycle

Organism: Mycoplasma genitalium G37
Source: MgenCyc 16.0

Reaction steps:
1. L-Malate [c] + nicotinamide adenine dinucleotide, oxidized [c] <=> hydrogen ion [c] + nicotinamide adenine dinucleotide, reduced [c] + oxaloacetate [c] (EC 1.1.1.37; Mdh)
   enzyme: malate dehydrogenase, encoded by L-lactate dehydrogenase/malate dehydrogenase (MG_460); located in c

Genes (1): L-lactate dehydrogenase/malate dehydrogenase

Identifier: CITRIC_ACID_CYCLE
Pathway class: Pathway
